Target: hsa-miR-499-3p
Organism: Homo sapiens
Identifier: MIMAT0004772

Regulation collected from pathway and interaction resources:
TP53 (Cellular tumor antigen p53) represses transcription of hsa-miR-499-3p [TransmiR; PMID 21186368]